LILRB1 (leukocyte immunoglobulin-like receptor, subfamily B (with TM and ITIM domains), member 1)
Signalling relations curated in SPIKE. Organism: Homo sapiens.

Interacts with: HLA-G (IP) [PMID 16189514, 19583775]; HLA-C (IP) [PMID 16189514]; HLA-A (IP) [PMID 16189514]; HLA-B (IP) [PMID 16189514]; HLA-F (IP) [PMID 16189514]; B2M (IP) [PMID 16189514]